Possible Homo sapiens genes, matched automatically to the figure's text: PDK1, C2, GSK3B, BAD, BRAF, CTNNB1, MYC, FOSB, FOS, MB, ADAR, SLC12A5

Caption: Canonical pathway (Modified from IPA) for Opioid Signaling [−log(P-value) = 8.48; Z-score = 0.392].
Paper: Influence of prenatal transportation stress-induced differential DNA methylation on the physiological control of behavior and stress response in suckling Brahman bull calves. Brittni P Littlejohn, et al. J Anim Sci. 2020 Jan;98(1):skz368. PMC6986441, Figure 1
Pathway figure: Canonical pathway (Modified from IPA) for Opioid Signaling [−log(P-value) = 8.48; Z-score = 0.392]
